Relations between molecules in a Homo sapiens pathway from INOH.
These relations were computed from reaction records, so a cited paper may support only one of the underlying steps. Where INOH names a whole class, such as kinases, every member is listed, tested or not.

- JAK2 changes the state of CSF2RB [PMID 9162089, 9794243, 10881331, 14564341, 15541651, 17227823]; STAT5A [PMID 7521688, 7537213, 7608147, 7720707, 7744007, 8197455 and 182 more]; STAT5B [PMID 7521688, 7537213, 7608147, 7720707, 7744007, 8197455 and 51 more].
- JAK2 controls phosphorylation of CSF2RB [PMID 9794243, 10881331, 14564341, 15541651, 17227823]; STAT5A [PMID 7537213, 7720707, 8671609, 8977232, 9153303, 9389692 and 147 more]; STAT5B [PMID 7537213, 7720707, 8671609, 8977232, 9153303, 9389692 and 15 more].
- Found in complexes with one another: CSF2RB, IL3RA, JAK1, JAK2, STAT5A, STAT5B [PMID 9516124, 10857556, 12039028, 12040185, 12773095, 14564341 and 11 more].
- Found in complexes with one another: CSF2RB, IL3, IL3RA, JAK1, JAK2 [PMID 14564341, 15561601].

Genes (7): CSF2RB, IL3, IL3RA, JAK1, JAK2, STAT5A, STAT5B

Pathway: IL-3 signaling pathway(JAK1 JAK2 STAT5) ( IL-3 signaling(JAK1 JAK2 STAT5) )